Function and regulation of the Rho guanine nucleotide exchange factor Trio
Function and regulation of the Rho guanine nucleotide exchange factor Trio. Susanne Schmidt, et al. Small GTPases. 2014;5:e29769. PMC4114922

Figure 4. Trio and upstream regulators in axon outgrowth and guidance. (A) Trio mediates Rac1 activation and axon outgrowth and guidance in response to netrin-1 in mammals. Phosphorylation of Trio by the Src-family tyrosine kinase Fyn is essential for Rac1 activation by netrin-1 and for the proper targeting of DCC to the cell surface of growth cones in order to mediate netrin-1-induced cortical axon outgrowth. (B) In C. elegans, UNC-73 acts upstream of UNC-40 (ortholog of DCC) and of SAX-3 (ortholog of Robo) to positively regulate their levels at the cell membrane. UNC-73 cooperates positively with the kinesin-like protein VAB-8 and, in the SAX-3 pathway, negatively with CRML-1, the C. elegans ortholog of CARMIL (capping protein, Arp2/3, and Myosin-I linker), a protein controlling actin dynamics in lamellipodia in mammals.

Automatic matches of the figure's words to Homo sapiens gene names (unchecked): DCC, TRIO, FYN, RAC1
